Pathway: pyridoxal 5'-phosphate salvage
Organism: Salmonella enteritidis PT4 (strain P125109)

Class: Cofactor metabolism

Sub-pathway: pyridoxal 5'-phosphate from pyridoxamine 5'-phosphate
Step 1 of 1: Pyridoxine/pyridoxamine 5'-phosphate oxidase, gene pdxH (SEN1599), UniProt B5QV11, EC 1.4.3.5
  pyridoxamine 5'-phosphate + O2 + H2O = pyridoxal 5'-phosphate + H2O2 + NH4(+) [RHEA:15817]
  pyridoxine 5'-phosphate + O2 = pyridoxal 5'-phosphate + H2O2 [RHEA:15149]
  Cofactors: FMN
  Function: Catalyzes the oxidation of either pyridoxine 5'-phosphate (PNP) or pyridoxamine 5'-phosphate (PMP) into pyridoxal 5'-phosphate (PLP).
  Evidence for the pathway: by sequence model

Sub-pathway: pyridoxal 5'-phosphate from pyridoxine 5'-phosphate
Step 1 of 1: Pyridoxine/pyridoxamine 5'-phosphate oxidase, gene pdxH (SEN1599), UniProt B5QV11, EC 1.4.3.5
  pyridoxamine 5'-phosphate + O2 + H2O = pyridoxal 5'-phosphate + H2O2 + NH4(+) [RHEA:15817]
  pyridoxine 5'-phosphate + O2 = pyridoxal 5'-phosphate + H2O2 [RHEA:15149]
  Cofactors: FMN
  Evidence for the pathway: by sequence model
